A mathematical model (cellular organisms)

Compartments: cell (size 1) GO:0005623

Species
- S: symbol species_0; initial 1
- X1: symbol species_1; initial 0
- E1: symbol species_2; initial 1
- E2: symbol species_3; initial 0
- P: symbol species_4; initial 0
- Etot: symbol species_5; initial 1; fixed. Etot=E1+E2 is constant.

Reactions
1. S->X1: S => X1
   modifier: E1 (raises the rate)
   rate = compartment_0 * species_0 * species_2 * k1
   with k1 = 1
2. X1->P: X1 => P
   modifier: E2 (raises the rate)
   rate = compartment_0 * k2 * species_1 * species_3
   with k2 = 1

Rules and equations
- species_3 = species_5 - species_2

Events
- single switch: when time > 1, set species_2 = 0.4

This is Klipp2002_MetabolicOptimization_linearPathway(n=2) (BioModels BIOMD0000000104).

Organism: cellular organisms
Publication: PMID 12423338
Annotated as: GO:0003824, GO:0010468

Klipp2002_MetabolicOptimization_linearPathway(n=2)
The model describes time dependent gene expression as a means to enable cells to adapt metabolic activity optimally based on environmental conditions. It uses a simple unbranched pathway and a constraint of fixed total enzyme. It calculates enzyme profiles at different times which optimise a performance function, and compares them to experimental data. The initial model is cell-type agnostic, while the experimeental data is from yeast.
This model is described in the article:
Prediction of temporal gene expression. Metabolic opimization by re-distribution of enzyme activities.
Klipp E, Heinrich R, Holzhütter HG.
Eur. J. Biochem. 2002 Nov; 269(22): 5406-5413
Abstract:
A computational approach is used to analyse temporal gene expression in the context of metabolic regulation. It is based on the assumption that cells developed optimal adaptation strategies to changing environmental conditions. Time- dependent enzyme profiles are calculated which optimize the function of a metabolic pathway under the constraint of limited total enzyme amount. For linear model pathways it is shown that wave-like enzyme profiles are optimal for a rapid substrate turnover. For the central metabolism of yeast cells enzyme profiles are calculated which ensure long-term homeostasis of key metabolites under conditions of a diauxic shift. These enzyme profiles are in close correlation with observed gene expression data. Our results demonstrate that optimality principles help to rationalize observed gene expression profiles.
This model is from the paper Prediction of temporal gene expression metabolic optimization by re-distribution of enzyme activities. The model describes optimal enzyme profiles and metabolite time courses for a simple linear metabolic pathway (n=2). Figure 1 was reproduced using roadRunner. The values of k1 and k2 were not explicitly stated in the publication, but calculations were performed for equal catalytic efficiencies of the enzymes (ki=k), hence the curator assigned k1=k2=1. Also enzyme concentrations are given in units of Etot; times are given in units of 1/(k*Etot) in the papaer, for simplicity , we use defalut units of the SBML to present the concentration and time.